Arabidopsis thaliana: enzymatic reactions outside pathways, EC 5.2

Source: AraCyc

Reactions:
- 7,9,9'-cis-neurosporene <=> 9'-cis-neurosporene (EC 5.2.1; RXN-11400)
   enzyme: 7,9,9'-cis-neurosporene isomerase, encoded by CRTISO (AT1G06820.1); evidence: author statement, PMID 15557094. Note: Although this activity has not been identified through direct experimentation using 7,9,9'-cis-neurosporene as a substrate, CRTISO is hypothesized to catalyze this reaction as suggested for a comparable enzyme in tomato [PMID 15557094].
- 7',9'-cis-lycopene <=> all-trans-lycopene (EC 5.2.1; RXN-11402)
   enzyme: 7',9'-cis-lycopene isomerase, encoded by CRTISO (AT1G06820.1); evidence: author statement, PMID 15557094. Note: Although this activity has not been identified through direct experimentation using 7',9'-cis-lycopene as a substrate, CRTISO is hypothesized to catalyze this reaction as suggested for a comparable enzyme in tomato [PMID 15557094].
